Activation of RAC1:GTP by FZ:DSH complex

Organism: Drosophila melanogaster
Source: Reactome R-DME-350376

Spatzle (SPZ) dimer binding leads to Toll (TL) receptor homodimerisation and activation.
References, PMID: 15199954

Parent pathway: Activation of Downstream Effectors

Steps in order:

Step 1: DSH binds to RAC1:GTP
Inputs: PK:VANG:STAN dimer:FZ:DSH:DGO + RAC1:GTP
Outputs: PK:VANG:STAN dimer:FZ:DSH:DGO:RAC1:GTP
Location: plasma membrane
The DEP domain of Dishevelled (DSH) binds to activated Rac GTPase (RAC1:GTP).
Where:
  PK:VANG:STAN dimer:FZ:DSH:DGO = complex of VANG, DSH, STAN dimer, FZ, PK, DGO
  STAN dimer = complex of 2 STAN
  RAC1:GTP = complex of GTP, RAC1
  PK:VANG:STAN dimer:FZ:DSH:DGO:RAC1:GTP = complex of VANG, DSH, STAN dimer, FZ, RAC1:GTP, PK, DGO
Follows, from another pathway: DGO binds to DSH (in Formation and asymmetric localisation of transmembrane complexes)
Followed by: step 2

Step 2: RAC1:GTP and MSN activate HEP
Inputs: 2 ATP + HEP
Outputs: Phospho HEP + 2 ADP
Location: cytosol
Positive regulators: PK:VANG:STAN dimer:FZ:DSH:DGO:RAC1:GTP [plasma membrane] | MSN
Activated RAC1:GTP and the MAP kinase kinase kinase kinase (MKKKK) orthologue Misshapen (MSN) are involved in phosphorylating and activating the MKK orthologue Hemipterous (HEP). It is likely that a MKKK orthologue, currently unknown, is involved in directly phosphorylating HEP.
Where:
  Phospho HEP: with O-phospho-L-serine at 348, O-phospho-L-threonine at 352
References, PMID: 9694801, 10469646
Leads on, in another pathway, to: Scaffolding protein CKA binds BSK and phosphorylated HEP kinases (in Formation of the cytosolic BSK 'scaffolding complex')

Participating genes (9): Rac1, Vang, dgo, dsh, fz, hep, msn, pk, stan